Regulon: CadR-PbrR regulon
Species: Roseovarius nubinhibens ISM
Database: RegPrecise 3
Biological process: Lead resistance; Cadmium resistance
Effector: Lead ion, (Pb2+); Cadmium, ion (Cd2+)
Regulator family: MerR
Regulator locus tag: ISM_17535
Regulog: CadR-PbrR - Rhodobacterales
Regulator type: Transcription factor
Regulation mode: activator
Size: 6 genes in 4 operons
Method: comparative genomics reconstruction; positions are relative to the first gene's start codon

Regulated operons:
Operon PF01841-czcD2
  Site: AAGCTATAGTGACTATAGCAA at -64 (score 5.6)
  PF01841 (ISM_17525): Transglutaminase-like protein
  czcD2 (ISM_17520): Co/Zn/Cd efflux protein
Operon cadR-czcD
  Site: ATCCTCTAGCAGCTAGAGGTT at -129 (score 6)
  cadR (ISM_17535): Cadmium resistance transcriptional regulator, MerR family
  czcD (ISM_17530): Co/Zn/Cd efflux protein
Operon PF03734
  Site: AACCTCTAGCCACTAGAAGTC at -152 (score 5.6)
  PF03734 (ISM_17625): hypothetical protein
Operon cadA
  Site: AAGCTCTAGCTACTGTAGGGG at -201 (score 5.2)
  cadA (ISM_17615): Lead, cadmium, zinc and mercury transporting ATPase (EC 3.6.3.3)
